Relations of Homo sapiens LDHD in Comparative Toxicogenomics Database, through Pathway Commons
Pathway Commons computed the links between genes from records about chemicals. Many just mean that two genes share a chemical or a treatment in the cited papers.

LDHD has its expression controlled by NOG [PMID 27188386].
LDHD is affected by 17beta-hydroxy-17-methylestra-4,9,11-trien-3-one [PMID 17152098]; 2,2',5,5'-tetrachlorobiphenyl [PMID 36804509]; 5-aza-2'-deoxycytidine [PMID 23300844]; N(alpha)-methyl-L-tryptophan [PMID 31054353]; aflatoxin B1 [PMID 19770486, 20106945, 22100608, 27153756]; benzo[a]pyrene [PMID 20106945, 22316170, 26238291, 27901495, 32234424]; bis(2-ethylhexyl) phthalate [PMID 31163220]; bisphenol F [PMID 34186270]; cadmium atom [PMID 35301059]; cisplatin [PMID 23300844, 27392435]; copper(II) sulfate [PMID 19549813]; cyclosporin A [PMID 20106945, 25562108]; dicrotophos [PMID 28302478]; dorsomorphin [PMID 27188386]; doxorubicin [PMID 29803840]; entinostat [PMID 26272509, 27188386]; ethylparaben [PMID 37690743]; flame retardant [PMID 27219277]; hydrogen peroxide [PMID 20044591]; leflunomide [PMID 24136188, 28988120]; menadione [PMID 20044591]; nickel atom [PMID 24768652, 25583101]; oxybenzone [PMID 34523531]; panobinostat [PMID 26272509, 27188386]; paracetamol [PMID 25704631, 29067470].
LDHD is affected by perfluorononanoic acid [PMID 32588087]; rotenone [PMID 29955902]; silicon dioxide [PMID 25895662]; sulforaphane [PMID 31838189]; sunitinib [PMID 31533062]; tris(2-butoxyethyl) phosphate [PMID 29024780]; urethane [PMID 28818685]; valproic acid [PMID 24383497, 29154799].